Periplasmic pH-dependent serine endoprotease DegQ (degQ, b3234, UniProt P39099)

Organism: Escherichia coli K-12 MG1655
EC: 3.4.21.107
General function: proteolysis involved in cellular protein catabolic process
Specific function: DegQ could degrade transiently denatured and unfolded proteins which accumulate in the periplasm following stress conditions. DegQ is efficient with Val-Xaa and Ile-Xaa peptide bonds, suggesting a preference for a beta-branched side chain amino acids. Only unfolded proteins devoid of disulfide bonds appear capable to be cleaved, thereby preventing non-specific proteolysis of folded proteins. DegQ can substitute for the periplasmic protease DegP.

Gene Ontology:
Function: identical protein binding; integral component of external side of plasma membrane; peptidase activity; periplasmic space; proteolysis; proteolysis involved in cellular protein catabolic process; serine-type endopeptidase activity